Organism: Homo sapiens

Regulation collected from pathway and interaction resources:
SRC (Proto-oncogene tyrosine-protein kinase Src) activates [this gene product] [PhosphoSite, SIGNOR; PMID 25501895]
Signalling regulators without a cited paper, each inhibits [this gene product]: ZEB1 [Wang]
ZEB1 (Zinc finger E-box-binding homeobox 1) represses transcription of [this gene product] [ARACNe-GTEx, ExTRI, NTNU.Curated, ORegAnno, ReMap, TRRUST, DoRothEA confidence A; PMID 17391671]
Phosphorylation at Tyr195 by SRC [PhosphoSite, SIGNOR; PMID 25501895]
Binding partners, no direction known: DSC3 [HPRD, Lit-BM-17; PMID 12707304]; DSG1 [HPRD, Lit-BM-17; PMID 12707304]; DSG2 [HPRD, Lit-BM-17; PMID 12707304]; DSG3 [HPRD, Lit-BM-17; PMID 12707304]

Intercellular roles and location: adhesion, intracellular, intracellular intercellular related, matrix adhesion, plasma membrane, transmembrane
NetPath pathways: Epidermal growth factor receptor (EGFR)

Target: PKP3
Identifier: Q9Y446
Protein name: Plakophilin-3